varespladib methyl
Pseudechis australis, Comparative Toxicogenomics Database, MeSH C545088

Effects on cell and tissue processes:
- varespladib methyl results in decreased phospholipase A2 activity (PMID 27571102)
